Relations of Homo sapiens MGST2 in Recon X, through Pathway Commons
The pairs below are inferred automatically from reactions and complexes. Any citations are for those, not for the pair itself.

MGST2 catalyses a step that follows the step catalysed by EPHX1 [PMID 3942774, 9755286]; MGST1 [PMID 8244977, 9380738, 9705753, 9755286, 11160764, 12119004]; MGST3 [PMID 8244977, 9380738, 9705753, 9755286, 11160764, 12119004].
MGST2 catalyses a step that precedes the step catalysed by CYP4F2 [PMID 2377602, 8244977, 9755286, 9799565, 9837935, 9862787 and 2 more]; CYP4F22 [PMID 2377602, 8244977, 9755286, 9799565, 9837935, 9862787 and 2 more]; CYP4F3 [PMID 2377602, 8244977, 9755286, 9799565, 9837935, 9862787 and 2 more]; EPHX1 [PMID 3942774, 9755286]; GGT5 [PMID 6120203, 11160764, 18357468, 18357469, 21447318]; LTC4S [PMID 8244977, 9380738, 9705753, 9755286, 11160764, 12119004]; MGST1 [PMID 8244977, 9380738, 9705753, 9755286, 12119004]; MGST3 [PMID 8244977, 9380738, 9705753, 9755286, 11160764, 12119004].
MGST2 controls consumption of (5Z,9E,14Z)-(8xi,11R,12S)-11,12-epoxy-8-hydroxyicosa-5,9,14-trienoate [PMID 9755286]; 11,12-dihydro-12-oxoleukotriene C4 [PMID 8244977]; 12-dehydro-leukotriene B4(1-) [PMID 8244977]; 17beta-Estradiol-2,3-quinone [PMID 9380738, 9705753]; 17beta-Estradiol-3,4-quinone [PMID 9380738, 12119004]; 2-hydroxyestrone-4-s-glutathione [PMID 9380738]; 4-Hydroxy-17beta-estradiol-2-S-glutathione [PMID 9380738, 12119004]; 9-Deoxy-delta12-PGD2 [PMID 9755286]; S-(9-deoxy-delta9,12-PGD2)-glutathione [PMID 9755286]; S-(PGA1)-glutathione [PMID 9755286]; estra-1(10),4-diene-2,3,17-trione [PMID 9380738, 12119004]; estra-1,5(10)-diene-3,4,17-trione [PMID 9380738, 12119004]; glutathionate(1-) [PMID 3372534, 8244977, 8703034, 8812420, 9278457, 9380738 and 5 more]; leukotriene A4(1-) [PMID 11160764]; prostaglandin A1(1-) [PMID 9755286]; prostaglandin A2 [PMID 9755286]; prostaglandin J2 [PMID 9755286].
MGST2 controls production of (5Z,9E,14Z)-(8xi,11R,12S)-11,12-epoxy-8-hydroxyicosa-5,9,14-trienoate [PMID 9755286]; 11,12-dihydro-12-oxoleukotriene C4 [PMID 8244977]; 12-dehydro-leukotriene B4(1-) [PMID 8244977]; 17beta-Estradiol-2,3-quinone [PMID 9380738, 9705753]; 17beta-Estradiol-3,4-quinone [PMID 9380738, 12119004]; 2-hydroxyestrone-4-s-glutathione [PMID 9380738]; 4-Hydroxy-17beta-estradiol-2-S-glutathione [PMID 9380738, 12119004]; 9-Deoxy-delta12-PGD2 [PMID 9755286]; S-(9-deoxy-delta9,12-PGD2)-glutathione [PMID 9755286]; S-(PGA1)-glutathione [PMID 9755286]; estra-1(10),4-diene-2,3,17-trione [PMID 9380738, 12119004]; estra-1,5(10)-diene-3,4,17-trione [PMID 9380738, 12119004]; glutathionate(1-) [PMID 8244977, 9380738, 9705753, 9755286, 12119004]; leukotriene C4(2-) [PMID 11160764]; prostaglandin A1(1-) [PMID 9755286]; prostaglandin A2 [PMID 9755286]; prostaglandin J2 [PMID 9755286].